Sco-GEM: L-methionine biosynthesis I
Organism: Streptomyces coelicolor A3(2)
2 reactions and 1 gene.
The model file names no subsystems; reactions are grouped by the subsystem or pathway that their identifiers have in BiGG, VMH, KEGG or MetaCyc, so a group may be only a fragment of its pathway.

reaction | equation | compartment | EC | gene rule | PMID
cystathionine beta-lyase;L-cystathione beta-lyase;cystathionine-beta-lyase | L-Cystathionine -> 2-aminoprop-2-enoate + H+ + L-Homocysteine | cytoplasm | - | malY | -
aminoprop2-enoate isomerase (spontaneous) | 2-aminoprop-2-enoate -> 2-iminopropanoate | cytoplasm | - | - | -